Clofibric Acid
Danio rerio, Comparative Toxicogenomics Database, MeSH D002995

Effects on cell and tissue processes:
- Clofibric Acid inhibits the reaction [triphenyl phosphate results in increased pericardium morphogenesis], in Embryo, Nonmammalian, Pericardium (PMID 29529285)
